KEGG pathway analysis of differentially expressed metabolites using summarized KO genes and KEGG pathway modules
Improving Soil Properties and Microbiomes by Mixed Eucalyptus–Cupressus Afforestation. You-Wei Zuo, et al. Biology (Basel). 2025 Dec;14(12). PMC12729669, F6

KEGG pathway analysis of differentially expressed metabolites using summarized KO genes and KEGG pathway modules. Red dots represent DEMs, while the heatmaps illustrate the relative abundance of DEMs related to identified metabolic pathways. Solid arrows denote direct interactions between two DEMs, while dashed lines signify unshown KO modules in the pathways

Automatic matches of the figure's words to Homo sapiens gene names (unchecked): GOT1, DDC, REL
